MNXR147726: protein arginine iminohydrolase

Reaction: Protein-L-arginine (MNXM146517) + H(+) (MNXM1) + H2O (WATER) = Protein L-citrulline (MNXM728986) + NH4(+) (MNXM729302)
Mass and charge balanced.
Compounds:
- Protein-L-arginine (MNXM146517; keggC:C00613), C7H13N5O2*2, charge 0, SMILES [*]NC(=O)[C@H](CCCNC(=N)N)NC([*])=O
- H(+) (MNXM1; mnx:PROTON), H, charge 1, SMILES [H+]
- H2O (WATER; mnx:WATER), H2O, charge 0, SMILES [H]O[H]
- Protein L-citrulline (MNXM728986; keggC:C03022), C7H12N4O3*2, charge 0, SMILES [*]NC(=O)[C@H](CCCNC(N)=O)NC([*])=O
- NH4(+) (MNXM729302; chebi:28938), H4N, charge 1, SMILES [H][N+]([H])([H])[H]
EC numbers: 3.5.3.15 (protein-arginine deiminase)

The same reaction in each source database:
- KEGG R02621 (protein arginine iminohydrolase): Protein-L-arginine + H2O <=> Protein L-citrulline + Ammonia
- ModelSEED rxn06193 (Protein arginine iminohydrolase; R02621): H2O + L-Arginyl-protein = NH3 + Protein L-citrulline
